Toll-like receptor signaling pathway (through ECSIT, MEKK1, MKKs, JNK cascade) ( Toll-like receptor signaling pathway (through ECSIT, MEKK1, MKKs, JNK cascade) )

Organism: Homo sapiens
Source: INOH (Pathway Commons 12) IEV_0002714

References, PMID: 12217523, 12893815, 14665666, 12620219

Child pathways:
- regulation of target gene expression by AP-1 ( Toll-like receptor signaling pathway (through ECSIT, MEKK1, MKKs, JNK cascade) )
- JNK cascade ( Toll-like receptor signaling pathway (through ECSIT, MEKK1, MKKs, JNK cascade) )

Steps in order:

Reaction 1: Binding
Inputs: TLR4:CD14:MD-2 complex [plasma membrane] + LPS:LBP [extracellular]
Outputs: LPS:TLR4:CD14:MD-2 complex [plasma membrane]
Where:
  TLR4:CD14:MD-2 complex = complex of MD-2, TLR4, CD14
  MD-2: any of LY96
  TLR4: any of TLR4
  CD14: any of CD14
  LPS:LBP = complex of LPS, LBP
  LPS = lipopolysaccharide
  LBP: any of LBP
  LPS:TLR4:CD14:MD-2 complex = complex of TLR4:CD14:MD-2 complex, LPS:LBP
References, PMID: 14609719, 12360211
Next: step 4, step 2

Reaction 2: Binding
Inputs: IL-1:IL-1R [plasma membrane] + MyD88 [cytosol] + TLR4 [integral component of plasma membrane]
Outputs: IL-1:IL-1R (IL-1RI:IL-1RAcP):MyD88 {form 4} [plasma membrane] + TLR4:MyD88 [plasma membrane]
Where:
  IL-1:IL-1R = complex of IL-1R (IL-1RI:IL-1RAcP), IL-1
  IL-1R (IL-1RI:IL-1RAcP) = complex of IL-1R AcP, IL-1RI
  IL-1R AcP: any of IL1RAP
  IL-1RI: any of IL1R1
  IL-1: any of IL1A, IL1B
  MyD88: any of MYD88
  IL-1:IL-1R (IL-1RI:IL-1RAcP):MyD88 {form 4} = complex of IL-1:IL-1R, MyD88 dimer
  MyD88 dimer = complex of MyD88, MyD88
  TLR4:MyD88 = complex of MyD88 dimer, TLR4
References, PMID: 12217523, 12893815, 12620219, 12360211, 10854325
Next: step 3

Reaction 3: Binding
Inputs: IRAK-4 [cytosol] + IL-1:IL-1R (IL-1RI:IL-1RAcP):MyD88 {form 4} [plasma membrane] + TLR4:MyD88 [plasma membrane]
Outputs: TLR4:MyD88:IRAK-4 [plasma membrane] + IL-1:IL-1R (IL-1RI:IL-1RAcP):MyD88 {form 3} [plasma membrane]
Where:
  IRAK-4: any of IRAK4
  TLR4:MyD88:IRAK-4 = complex of TLR4, MyD88 dimer, IRAK-4
  IL-1:IL-1R (IL-1RI:IL-1RAcP):MyD88 {form 3} = complex of MyD88 dimer, IRAK-4, IL-1:IL-1R
References, PMID: 12217523, 12893815, 12620219
Next: step 5

Reaction 4: Binding
Inputs: TLR4 [integral component of plasma membrane] + Tollip:IRAK-1 [cytosol] + IL-1:IL-1R [plasma membrane]
Outputs: IL-1:IL-1R (IL-1RI:IL-1RAcP):Tollip:IRAK-1 [plasma membrane] + TLR4:Tollip:IRAK-1 [plasma membrane]
Where:
  Tollip:IRAK-1 = complex of IRAK-1, Tollip
  IRAK-1: any of IRAK1
  Tollip: any of TOLLIP
  IL-1:IL-1R (IL-1RI:IL-1RAcP):Tollip:IRAK-1 = complex of IRAK-1, Tollip, IL-1:IL-1R
  TLR4:Tollip:IRAK-1 = complex of IRAK-1, TLR4, Tollip
References, PMID: 12217523, 10854325, 12893815, 12620219
Next: step 5

Reaction 5: Binding
Inputs: TLR4:Tollip:IRAK-1 + IL-1:IL-1R (IL-1RI:IL-1RAcP):MyD88 {form 3} + IL-1:IL-1R (IL-1RI:IL-1RAcP):Tollip:IRAK-1 + TLR4:MyD88:IRAK-4
Outputs: TLR4:MyD88:IRAK-4:IRAK-1:Tollip + IL-1:IL-1R (IL-1RI:IL-1RAcP):MyD88:IRAK-4:IRAK-1:Tollip {form 1}
Compartment: plasma membrane
Where:
  TLR4:MyD88:IRAK-4:IRAK-1:Tollip = complex of TLR4, IRAK-4, IRAK-1, Tollip, MyD88 dimer
  IL-1:IL-1R (IL-1RI:IL-1RAcP):MyD88:IRAK-4:IRAK-1:Tollip {form 1} = complex of MyD88 dimer, IL-1:IL-1R, IRAK-1, IRAK-4, Tollip
References, PMID: 12217523, 12893815, 12620219
Next: step 6

Reaction 6: Phosphorylation
Inputs: IRAK-1
Outputs: IRAK-1_p {phosphorylated}
Compartment: extrinsic component of cytoplasmic side of plasma membrane
Catalysed by: IRAK-4
Where:
  IRAK-1_p: any of IRAK1
References, PMID: 12217523, 12893815, 12620219
Next: step 7

Reaction 7: Binding
Inputs: TLR4:MyD88:IRAK-4:IRAK-1_p:Tollip [plasma membrane] + TRAF6 [cytosol]
Outputs: TLR4:MyD88:IRAK-4:IRAK-1_p:Tollip:TRAF6 [plasma membrane]
Where:
  TLR4:MyD88:IRAK-4:IRAK-1_p:Tollip = complex of MyD88 dimer, Tollip, TLR4, IRAK-1_p {phosphorylated}, IRAK-4
  TRAF6: any of TRAF6
  TLR4:MyD88:IRAK-4:IRAK-1_p:Tollip:TRAF6 = complex of TRAF6, TLR4, Tollip, IRAK-4, MyD88 dimer, IRAK-1_p {phosphorylated}
References, PMID: 12893815, 14665666, 12242293, 12620219
Next: step 8

Reaction 8: Dissociation
Inputs: TLR4:MyD88:IRAK-4:IRAK-1_p:Tollip:TRAF6 [plasma membrane]
Outputs: TRAF6:IRAK-1_p {form 1} [extrinsic component of cytoplasmic side of plasma membrane] + TLR4:MyD88:IRAK-4:Tollip [plasma membrane]
Where:
  TRAF6:IRAK-1_p {form 1} = complex of IRAK-1_p {phosphorylated}, TRAF6
  TLR4:MyD88:IRAK-4:Tollip = complex of IRAK-4, MyD88 dimer, TLR4, Tollip
References, PMID: 12893815, 14665666, 12242293, 12620219
Next: step 9

Reaction 9: Binding
Inputs: ECSIT [cytosol] + TRAF6:IRAK-1_p {form 1} [extrinsic component of cytoplasmic side of plasma membrane]
Outputs: TRAF6:IRAK-1:ECSIT complex [extrinsic component of cytoplasmic side of plasma membrane]
Where:
  ECSIT: any of ECSIT
  TRAF6:IRAK-1:ECSIT complex = complex of ECSIT, TRAF6:IRAK-1_p {form 1}
References, PMID: 10465784, 14665666
Next: step 10

Reaction 10: Binding
Inputs: MEKK1 [cytosol] + TRAF6:IRAK-1:ECSIT complex [extrinsic component of cytoplasmic side of plasma membrane]
Outputs: TRAF6:IRAK-1:ECSIT:MEKK1 complex [extrinsic component of cytoplasmic side of plasma membrane]
Where:
  MEKK1: any of MAP3K1
  TRAF6:IRAK-1:ECSIT:MEKK1 complex = complex of ECSIT, MEKK1, TRAF6:IRAK-1_p {form 1}
References, PMID: 10465784, 14665666
Next: step 11

Reaction 11: Cleavage
Inputs: MEKK1 [extrinsic component of cytoplasmic side of plasma membrane]
Outputs: MEKK1_act [cytosol]
Where:
  MEKK1_act: any of MAP3K1
References, PMID: 10465784

Members (sub-pathways included) (29): CD14, ECSIT, IGS_0000011, IGS_0000037, IL1A, IL1B, IL1R1, IL1RAP, IMR_0100839, IRAK1, IRAK4, JUN, LBP, LY96, MAP2K1, MAP2K2, MAP2K3, MAP2K4, MAP2K5, MAP2K6, MAP2K7, MAP3K1, MAPK10, MAPK8, MAPK9, MYD88, TLR4, TOLLIP, TRAF6